Enzyme class EC 3.4.3.-: Hydrolases > Acting on peptide bonds (peptidases) > Dipeptide hydrolases

Members:

- EC 3.4.3.1: Transferred entry: 3.4.13.18 (cytosol non-specific dipeptidase) and 3.4.13.19 (membrane dipeptidase)
- EC 3.4.3.2: Transferred entry: 3.4.13.18 (cytosol non-specific dipeptidase) and 3.4.13.19 (membrane dipeptidase)
- EC 3.4.3.3: Transferred entry: 3.4.13.18 (cytosol non-specific dipeptidase) and 3.4.13.20 (beta-Ala-His dipeptidase)
- EC 3.4.3.4: Transferred entry: 3.4.13.5 (Xaa-methyl-His dipeptidase)
- EC 3.4.3.5: Transferred entry: 3.4.11.2 (membrane alanyl aminopeptidase)
- EC 3.4.3.6: Transferred entry: 3.4.13.18 (cytosol non-specific dipeptidase) and 3.4.13.19 (membrane dipeptidase)
- EC 3.4.3.7: Transferred entry: 3.4.13.9 (Xaa-Pro dipeptidase)
